Text mining of the figure suggests these Homo sapiens genes: CP, PRX, GET3, ATG3, ATG7, FUSE

Caption: Oxidative modification of specific cysteine residues regulates the proteostasis network. (a) Oxidation of Cys115 in ribosomal protein RPL40A mediates the inhibitory effect of H2O2 on protein synthesis. (b) During oxidative stress, H2O2-mediated cysteine oxidation converts Get3, Prxs, and HSP70 family members into ATP-independent holdases to prevent protein aggregation. (c) (d) The two major protein degradation pathways in eukaryotes, UPS and the autophagy lysosomal pathway, are both redox-regulated. (c) Glutathionylation of Cys76 and Cys221 in the 20S proteasome subunit α5 promotes gate opening of 20S CP. (d) Cysteine oxidation modulates multiple proteins involved in autophagy and lysosomal degradation. For example, H2O2 post-translationally suppresses several ATG proteins and the lysosomal protein cathepsin S. By contrast, oxidation of Cys105 and Cys113 in the autophagy receptor p62 promotes its oligomerization and enhances autophagy activity. In all panels, peptides and proteins are shown in dark yellow
Paper: An emerging role for cysteine-mediated redox signaling in aging. Jin Meng, et al. Redox Biol. 2025 Oct;86(NA). PMC12433492, F3
Pathway figure: Oxidative modification of specific cysteine residues regulates the proteostasis network
